Reaction: Rtotalcoa c + dihydroxyacetone phosphate = CoA + a 1-acylglycerone 3-phosphate
Not balanced or not checked.

The same reaction in each source database:
- BiGG: Coenzyme A + Acyl-dihydroxyacetone phosphate = Dihydroxyacetone phosphate + Rtotalcoa c
- BiGG: Coenzyme A + Acyl-dihydroxyacetone phosphate = Rtotalcoa c + Dihydroxyacetone phosphate

Names: Dihydroxyacetone phosphate acyltransferase

Source identifiers: BiGG DHAPA, BiGG DHAPAx
MetaNetX MNXR138228
